Dinoprost
Cavia, Comparative Toxicogenomics Database, MeSH D015237

Interactions in context:
- EDN1 results in increased secretion of Dinoprost (PMID 7507780)

Effects on cell and tissue processes:
- Dinoprost results in increased vasoconstriction, in Cerebral Arteries (PMID 7836688)
- Dinoprost results in increased vasoconstriction, in Basilar Artery (PMID 1436655)
